Reaction: meso-diaminopimeloyl-alanine (MNXM19285) + N-acetylmuramoyl-L-ala-D-glu (MNXM19664) = N-acetylmuramoyl-L-ala-D-glu-(L)-meso-diaminopimelate -(L)-D-ala (MNXM19665) + H2O (WATER)
Mass and charge balanced.
Compounds:
- meso-diaminopimeloyl-alanine (MNXM19285; metacycM:CPD-13528), C10H19N3O5, charge 0, SMILES CC(NC(=O)C([NH3+])CCCC([NH3+])C(=O)[O-])C(=O)[O-]
- N-acetylmuramoyl-L-ala-D-glu (MNXM19664; metacycM:CPD-13529), C19H29N3O12, charge -2, SMILES CC(=O)NC1C(O)OC(CO)C(O)C1OC(C)C(=O)NC(C)C(=O)NC(CCC(=O)[O-])C(=O)[O-]
- N-acetylmuramoyl-L-ala-D-glu-(L)-meso-diaminopimelate -(L)-D-ala (MNXM19665; metacycM:CPD-13527), C29H46N6O16, charge -2, SMILES CC(=O)NC1C(O)OC(CO)C(O)C1OC(C)C(=O)NC(C)C(=O)NC(CCC(=O)[O-])C(=O)NC(CCCC([NH3+])C(=O)[O-])C(=O)NC(C)C(=O)[O-]
- H2O (WATER; mnx:WATER), H2O, charge 0, SMILES [H]O[H]

The same reaction in each source database:
- MetaCyc: N-acetylmuramoyl-L-ala-D-glu-(L)-meso-diaminopimelate -(L)-D-ala + H2O => N-acetylmuramoyl-L-ala-D-glu + meso-diaminopimeloyl-alanine
- ModelSEED: H2O + N-acetylmuramoyl-L-ala-D-glu-(L)-meso-diaminopimelic acid -(L)-D-ala = meso-diaminopimelic acid-(L)-D-ala + N-acetylmuramoyl-L-ala-D-glu

Names: gamma-D-glutamyldiaminopimelate endopeptidase; 3.4.19.11-RXN.c; endopeptidase I; gamma-D-glutamyl-L-meso-diaminopimelate peptidoglycan hydrolase; gamma-D-glutamyl-meso-D-aminopimelic endopeptidase; gamma-D-glutamyl-meso-diaminopimelate endopeptidase; gamma-D-glutamyl-meso-diaminopimelate peptidase; gamma-D-glutamyl-meso-diaminopimelic endopeptidase; gamma-D-glutamyl-meso-diaminopimelic peptidoglycan hydrolase; gamma-glutamyl-L-meso-diaminopimelyl endopeptidase
EC numbers: 3.4.19.11 (gamma-D-glutamyl-meso-diaminopimelate peptidase)
Source identifiers: MetaCyc 3.4.19.11-RXN, ModelSEED rxn18072
MetaNetX MNXR115463
